Pathway: L-methionine biosynthesis via salvage pathway
Organism: Caldanaerobacter subterraneus subsp. tengcongensis (strain DSM 15242 / JCM 11007 / NBRC 100824 / MB4) (Thermoanaerobacter tengcongensis)

Class: Amino-acid biosynthesis

Sub-pathway: L-methionine from S-methyl-5-thio-alpha-D-ribose 1-phosphate
Step 1 of 6: Methylthioribose-1-phosphate isomerase, gene mtnA (TTE1590), UniProt Q8R9L7, EC 5.3.1.23
  5-(methylsulfanyl)-alpha-D-ribose 1-phosphate = 5-(methylsulfanyl)-D-ribulose 1-phosphate [RHEA:19989]
  Evidence for the pathway: by sequence model
